MNXR122317: linoleoyl-lipid Delta(12) conjugase (11E,13Z-forming)

Reaction: a (9Z,11E,13Z)-octadeca-9,11,13-trienoyl-containing glycerolipid (MNXM146711) + 2 an oxidized b-type cytochrome (MNXM726594) + 2 H2O (WATER) = 2 a reduced b-type cytochrome (MNXM726611) + O2 (MNXM735438) + Linoleoyl-[glycerolipid] (MNXM8846)
Not balanced or not checked.
Compounds:
- a (9Z,11E,13Z)-octadeca-9,11,13-trienoyl-containing glycerolipid (MNXM146711; chebi:88259), C18H29O*, charge 0, SMILES [*]C(=O)CCCCCCC/C=C\C=C\C=C/CCCC
- an oxidized b-type cytochrome (MNXM726594; metacycM:Cytochromes-B-Oxidized), C34H30FeN4O4*, charge -1, SMILES [*][Fe-]123N4C5=CC6=[N+]1C(=CC1=C(C=C)C(C)=C(C=C7C(C)=C(CCC(=O)[O-])C(=[N+]72)C=C4C(CCC(=O)[O-])=C5C)N13)C(C)=C6C=C
- H2O (WATER; mnx:WATER), H2O, charge 0, SMILES [H]O[H]
- a reduced b-type cytochrome (MNXM726611; metacycM:Cytochromes-B-Reduced), C34H30FeN4O4*, charge -2, SMILES [*][Fe-2]123N4C5=CC6=[N+]1C(=CC1=C(C=C)C(C)=C(C=C7C(C)=C(CCC(=O)[O-])C(=[N+]72)C=C4C(CCC(=O)[O-])=C5C)N13)C(C)=C6C=C
- O2 (MNXM735438; chebi:15379), O2, charge 0, SMILES O=O
- Linoleoyl-[glycerolipid] (MNXM8846; keggC:C21529), C18H31O*, charge 0, SMILES [*]C(=O)CCCCCCC/C=C\C/C=C\CCCCC
EC numbers: 1.14.19.16 (linoleoyl-lipid Delta(12) conjugase (11E,13Z-forming))

The same reaction in each source database:
- MetaCyc RXN-8412: a [glycerolipid]-linoleate + dioxygen + 2 a ferrocytochrome b5 + 2 H+ => a [glycerolipid]-punicate + 2 a ferricytochrome b5 + 2 H2O
